Relations of Homo sapiens NHERF2 in NCI Pathway Interaction Database, through Pathway Commons
Pathway Commons derived these pairs by rule from the database's reactions. Any PMIDs belong to those reactions, and may not test the pair.

NHERF2 catalyses a step that follows the step catalysed by PIP5K1A [PMID 1652056, 7982920, 8052307, 8632828, 9029085, 9307042 and 25 more]; PIP5K1B [PMID 1652056, 7982920, 8052307, 8632828, 9029085, 9307042 and 30 more]; PIP5K1C [PMID 1652056, 7982920, 8052307, 8632828, 9029085, 9307042 and 30 more]; PITPNA [PMID 1652056, 7982920, 8052307, 9029085, 9307042, 9593664 and 24 more].
NHERF2 catalyses a step that precedes the step catalysed by CSF2 [PMID 1652056, 7556092, 7982920, 8052307, 8643691, 9029085 and 34 more]; CSF2RA [PMID 1652056, 7556092, 7982920, 8052307, 8643691, 9029085 and 34 more]; CSF2RB [PMID 1652056, 7556092, 7982920, 8052307, 8643691, 9029085 and 34 more]; INPP5D [PMID 1652056, 7556092, 7982920, 8052307, 8643691, 9029085 and 34 more]; INPPL1 [PMID 1652056, 7556092, 7982920, 8052307, 8643691, 9029085 and 34 more].